# nicotinate-nucleotide:pyrophosphate phosphoribosyltransferase (carboxylating)
KEGG reaction R03348

Equation
Nicotinate D-ribonucleotide + Diphosphate + CO2 <=> Quinolinate + 5-Phospho-alpha-D-ribose 1-diphosphate

Compounds
* CO2 (C00011, CO2)
* Diphosphate (C00013, H4P2O7)
* 5-Phospho-alpha-D-ribose 1-diphosphate (C00119, C5H13O14P3)
* Nicotinate D-ribonucleotide (C01185, C11H15NO9P)
* Quinolinate (C03722, C7H5NO4)

Substrate-product pairs
* Nicotinate D-ribonucleotide / Quinolinate (RC02877)

Pathways
* Nicotinate and nicotinamide metabolism (map00760)
* Metabolic pathways (map01100)
* Biosynthesis of cofactors (map01240)

Modules
* NAD biosynthesis, aspartate => quinolinate => NAD (M00115)
* NAD biosynthesis, tryptophan => quinolinate => NAD (M00912)

Enzymes
* nicotinate-nucleotide diphosphorylase (carboxylating) (EC 2.4.2.19)

Orthologs
* nicotinate-nucleotide pyrophosphorylase (carboxylating) (nadC, QPRT, K00767): human QPRT; budding yeast BNA6; Arabidopsis QPT; E. coli nadC

Cross-references
* RHEA: 12736
